C1y-C2y:*-*:C1x+C1x+N1y-C1b+C1x+N2x; N1y-N1b:C1x-*:C1x+C8y-C1b+C8y; N1y-N2x:C1x-*:C1y+C8y-C2y+C8y
KEGG reaction class RC00219 (atom-type changes at the reaction centre, the different atoms and the matched atoms)

Substrate-product pairs
- 5,10-Methylenetetrahydrofolate / Dihydrofolate

Reactions
- 5,10-Methylenetetrahydrofolate + dCMP <=> Dihydrofolate + Deoxy-5-methylcytidylate (R01670)
- dUMP + 5,10-Methylenetetrahydrofolate <=> Dihydrofolate + dTMP (R02101)

Pathways
- One carbon pool by folate (rn00670)
- Metabolic pathways (rn01100)

Orthologs
- thymidylate synthase [EC:2.1.1.45] (K00560)
- dihydrofolate reductase / thymidylate synthase [EC:1.5.1.3 2.1.1.45] (K13998)
